CHRNA10: pathway-derived functional interactions
Reactome functional interaction network. Organism: Homo sapiens.

- CHRNA10 is functionally linked, without direction, to [same complex] CHRNA9.